adenine salvage

Source: MetaCyc pathway diagram

Processes:
1. H2O + adenine + H+ => hypoxanthine + ammonium
   catalysed by: adenosine deaminase (inhibited by 2'-deoxycoformycin); AdeC; AdeD (needs or is activated by Fe2+, Mn2+) (inhibited by 6-chloropurine)
2. PRPP + hypoxanthine <=> diphosphate + IMP
   catalysed by: Hpt (needs or is activated by Mg2+) (inhibited by Ca2+, IMP, a 6-hydroxypurine nucleotide, ppGpp, Zn2+, GMP, Ba2+); adenine-guanine phosphoribosyltransferase; hypoxanthine-guanine phosphoribosyltransferase; hypoxanthine (guanine) phosphoribosyltransferase; Gpt; YDR399W
3. PRPP + adenine => AMP + diphosphate
   catalysed by: YML022W; adenine phosphoribosyltransferase; adenine-guanine phosphoribosyltransferase

Identifier: PWY-6610
